Glypican 2 network
Signed pathway graph from NCI-PID. Organism: Homo sapiens.
Genes (2): GPC2, MDK

- GPC2/Midkine is a complex of MDK, GPC2
- GPC2/Midkine promotes (+) neuron projection morphogenesis (process)